Isopentenyl diphosphate biosynthesis via DXP pathway in Bacillus anthracis

Class: Isoprenoid biosynthesis

Sub-pathway: isopentenyl diphosphate from 1-deoxy-D-xylulose 5-phosphate
Step 1 of 6: 1-deoxy-D-xylulose 5-phosphate reductoisomerase 1, gene dxr1 (BA_3409), UniProt Q81N10, EC 1.1.1.267
  1-deoxy-D-xylulose 5-phosphate + NADPH + H(+) => 2-C-methyl-D-erythritol 4-phosphate + NADP(+) [RHEA:13717]
  Cofactors: Mg(2+), Mn(2+)
  Evidence for the pathway: by sequence model
Step 1 of 6: 1-deoxy-D-xylulose 5-phosphate reductoisomerase 2, gene dxr2 (BA_3959), UniProt Q81WL4, EC 1.1.1.267
  1-deoxy-D-xylulose 5-phosphate + NADPH + H(+) => 2-C-methyl-D-erythritol 4-phosphate + NADP(+) [RHEA:13717]
  Cofactors: Mg(2+), Mn(2+)
  Function: Catalyzes the NADPH-dependent rearrangement and reduction of 1-deoxy-D-xylulose-5-phosphate (DXP) to 2-C-methyl-D-erythritol 4-phosphate (MEP).
  Evidence for the pathway: by sequence model
Step 2 of 6: 2-C-methyl-D-erythritol 4-phosphate cytidylyltransferase, gene ispD (BA_0084), UniProt Q81VV5, EC 2.7.7.60
  2-C-methyl-D-erythritol 4-phosphate + CTP + H(+) = 4-CDP-2-C-methyl-D-erythritol + diphosphate [RHEA:13429]
  Evidence for the pathway: by sequence model
Step 3 of 6: 4-diphosphocytidyl-2-C-methyl-D-erythritol kinase, gene ispE (BA_0043), UniProt Q81VZ6, EC 2.7.1.148
  4-CDP-2-C-methyl-D-erythritol + ATP = 4-CDP-2-C-methyl-D-erythritol 2-phosphate + ADP + H(+) [RHEA:18437]
  Evidence for the pathway: by sequence model
Step 4 of 6: 2-C-methyl-D-erythritol 2,4-cyclodiphosphate synthase, gene ispF (BA_0085), UniProt Q81VV4, EC 4.6.1.12
  4-CDP-2-C-methyl-D-erythritol 2-phosphate = 2-C-methyl-D-erythritol 2,4-cyclic diphosphate + CMP [RHEA:23864]
  Cofactors: a divalent metal cation
  Function: Involved in the biosynthesis of isopentenyl diphosphate (IPP) and dimethylallyl diphosphate (DMAPP), two major building blocks of isoprenoid compounds. Catalyzes the conversion of 4-diphosphocytidyl-2-C-methyl-D-erythritol 2-phosphate (CDP-ME2P) to 2-C-methyl-D-erythritol 2,4-cyclodiphosphate (ME-CPP) with a corresponding release of cytidine 5-monophosphate (CMP).
  Evidence for the pathway: by sequence model
Step 5 of 6: 4-hydroxy-3-methylbut-2-en-1-yl diphosphate synthase (flavodoxin), gene ispG (BA_4502), UniProt Q81LV7, EC 1.17.7.3
  (2E)-4-hydroxy-3-methylbut-2-enyl diphosphate + oxidized [flavodoxin] + H2O + 2 H(+) = 2-C-methyl-D-erythritol 2,4-cyclic diphosphate + reduced [flavodoxin] [RHEA:43604]
  Cofactors: [4Fe-4S] cluster
  Evidence for the pathway: by sequence model
Step 6 of 6: 4-hydroxy-3-methylbut-2-enyl diphosphate reductase, gene ispH (BA_4511), UniProt Q81LU9, EC 1.17.7.4
  isopentenyl diphosphate + 2 oxidized [2Fe-2S]-[ferredoxin] + H2O = (2E)-4-hydroxy-3-methylbut-2-enyl diphosphate + 2 reduced [2Fe-2S]-[ferredoxin] + 2 H(+) [RHEA:24488]
  dimethylallyl diphosphate + 2 oxidized [2Fe-2S]-[ferredoxin] + H2O = (2E)-4-hydroxy-3-methylbut-2-enyl diphosphate + 2 reduced [2Fe-2S]-[ferredoxin] + 2 H(+) [RHEA:24825]
  Cofactors: [4Fe-4S] cluster
  Function: Catalyzes the conversion of 1-hydroxy-2-methyl-2-(E)-butenyl 4-diphosphate (HMBPP) into a mixture of isopentenyl diphosphate (IPP) and dimethylallyl diphosphate (DMAPP). Acts in the terminal step of the DOXP/MEP pathway for isoprenoid precursor biosynthesis.
  Evidence for the pathway: by sequence model
